Organism: Staphylococcus aureus (strain bovine RF122 / ET3-1)

Sub-pathway: protein N(6)-(lipoyl)lysine from octanoyl-[acyl-carrier-protein]
Member: Lipoyl synthase, gene lipA (SAB0791), UniProt Q2YWR5, EC 2.8.1.8
  [[Fe-S] cluster scaffold protein carrying a second [4Fe-4S](2+) cluster] + N(6)-octanoyl-L-lysyl-[protein] + 2 oxidized [2Fe-2S]-[ferredoxin] + 2 S-adenosyl-L-methionine + 4 H(+) = [[Fe-S] cluster scaffold protein] + N(6)-[(R)-dihydrolipoyl]-L-lysyl-[protein] + 4 Fe(3+) + 2 hydrogen sulfide + 2 5'-deoxyadenosine + 2 L-methionine + 2 reduced [2Fe-2S]-[ferredoxin] [RHEA:16585]
  Cofactors: [4Fe-4S] cluster
  Location: Cytoplasm
  Function: Catalyzes the radical-mediated insertion of two sulfur atoms into the C-6 and C-8 positions of the octanoyl moiety bound to the lipoyl domains of lipoate-dependent enzymes, thereby converting the octanoylated domains into lipoylated derivatives.
  Evidence for the pathway: by sequence model

Pathway: protein lipoylation via endogenous pathway (protein modification) in Staphylococcus aureus (strain bovine RF122 / ET3-1).
